1,2-benzisothiazol-3(2H)-one, 2-(4-(4-(7-chloro-2,3-dihydro-1,4-benzodioxin-5-yl)-1-piperazinyl)butyl)-, 1,1-dioxide
Columbidae, Comparative Toxicogenomics Database, MeSH C106973

Interactions in context:
- 1,2-benzisothiazol-3(2H)-one, 2-(4-(4-(7-chloro-2,3-dihydro-1,4-benzodioxin-5-yl)-1-piperazinyl)butyl)-, 1,1-dioxide binds to and results in decreased activity of HTR1A protein (PMID 9163561)
